HSD17B6 (17-beta-hydroxysteroid dehydrogenase type 6, O14756), Homo sapiens
============================================================

Lipid metabolism enzyme curated in SwissLipids (SLP:000000807). Curated reactions: 7.

- androsterone + NAD+ => NADH + 5alpha-androstane-3,17-dione + H+ [RHEA:20382]
- NAD+ + 3alpha-hydroxy-5alpha-pregnan-20-one => 5alpha-pregnane-3,20-dione + NADH + H+ [RHEA:41981]
- 17beta-hydroxy-5alpha-androstan-3-one + NADH + H(+) => 5alpha-androstane-3beta,17beta-diol + NAD(+) [RHEA:42186]
- 5alpha-androstan-3,17-dione + NADH + H(+) => androsterone + NAD(+) [RHEA:20383]
- 5alpha-androstan-3,17-dione + NADH + H(+) => 3beta-hydroxy-5alpha-androstan-17-one + NAD(+) [RHEA:42190]
- NAD+ + all-trans-retinol => H+ + NADH + all-trans-retinal [RHEA:21285]
- 17beta-hydroxy-5alpha-androstan-3-one + NADH + H(+) => 5alpha-androstane-3alpha,17beta-diol + NAD(+) [RHEA:42006]